Complex: bZIP transcription factor complex, ATF7-JUND
Organism: Homo sapiens
Complex Portal accession: CPX-6788
Assembly: Heterodimer

Transcription factor complex which binds to a specific DNA consensus sequence to regulate transcription. The DNA recognition sequence depends on the composition of the bZIP dimer with the complex either binding to the preferred region of one of the partners or to a novel bZIP cognate site.

Properties: Dimerization is mediated by the basic leucine-zipper (bZIP) 60-80 amino acid domain, consisting of a highly conserved DNA binding basic region and a more diversified leucine zipper dimerization region. The latter domain adopts an alpha helical structure where leucine, or leucine-like, side chains line up on the same side of the helix and interact with the alpha helix of the leucine zipper of the other family member to enable dimer formation. DNA binding specificity appears to be linked to low-affinity binding sites which guide transcription factors to their cognate target sites.

Gene Ontology: DNA-binding transcription factor activity, RNA polymerase II-specific (GO:0000981); regulation of transcription by RNA polymerase II (GO:0006357); RNA polymerase II transcription regulatory region sequence-specific DNA binding (GO:0000977); RNA polymerase II transcription regulator complex (GO:0090575); nucleus (GO:0005634)

Components:
- JUND (Transcription factor JunD, UniProt P17535), 1 copy
- ATF7 (Cyclic AMP-dependent transcription factor ATF-7, UniProt P17544), 1 copy

Evidence: physical interaction evidence used in manual assertion (ECO:0000353); intact:EBI-10891818
References: PMID 20102225, PMID 28186491, PMID 23661758